Regulon: PSPTO1352 regulon
Species: Pseudomonas mendocina ymp
Database: RegPrecise 3
Regulator family: GntR/Others
Regulator locus tag: Pmen_0702
Regulog: PSPTO1352 - Pseudomonadaceae
Regulator type: Transcription factor
Size: 3 genes in 1 operons
Method: comparative genomics reconstruction; positions are relative to the first gene's start codon

Regulated operons:
- Pmen_0704-Pmen_0703-PSPTO1352. Site: ACTTGGATACAAGA at -13 (score 5.1). Genes: Pmen_0704: Allophanate hydrolase (EC 3.5.1.54); Pmen_0703: Urea carboxylase (EC 6.3.4.6) # [Carbamoyl-phosphate synthase large chain (EC 6.3.5.5), ATP binding domain/Biotin carboxylase (EC 6.3.4.14)/Allophanate hydrolase 2 subunit 2 (EC 3.5.1.54)/Allophanate hydrolase 2 subunit 1 (EC 3.5.1.54)/Biotin carboxyl ...; PSPTO1352 (Pmen_0702): Transcriptional regulator, GntR family.
